Equation: (3R)-citramalate = 2-methylmaleate + H2O
Participants:
- (3R)-citramalate [D-citramalate(2−)]: CHEBI:30934; formula C5H6O5, charge -2; SMILES C[C@@](O)(CC(=O)[O-])C(=O)[O-]
- 2-methylmaleate [citraconate(2−)]: CHEBI:30719; formula C5H4O4, charge -2; SMILES C/C(=C/C(=O)[O-])C(=O)[O-]
- H2O [water]: CHEBI:15377; formula H2O, charge 0; SMILES O
Reaction SMILES (left to right): C[C@@](O)(CC(=O)[O-])C(=O)[O-]>>C/C(=C/C(=O)[O-])C(=O)[O-].[H]O[H]
Status: approved, chemically balanced.

Enzymes curated in Swiss-Prot (2 proteins, 1 organisms):
- Methanocaldococcus jannaschii (strain ATCC 43067 / DSM 2661 / JAL-1 / JCM 10045 / NBRC 100440) (Methanococcus jannaschii): leuC (P81291; experimental; PMID:17449626); leuD (Q58673; experimental; PMID:17449626)

Literature: PMID:17449626

Enzyme classification: EC 4.2.1.35, (R)-2-methylmalate dehydratase
Gene Ontology function: GO:0047508 (R)-2-methylmalate dehydratase activity
Cross-references: MetaCyc R-2-METHYLMALATE-DEHYDRATASE-RXN; KEGG R03896
Rhea entry RHEA:22332.
